Heme A biosynthesis in Bradyrhizobium sp. (strain BTAi1 / ATCC BAA-1182)

Class: Porphyrin-containing compound metabolism

Sub-pathway: heme A from heme O
Step 1 of 1: Heme A synthase, gene ctaA (BBta_4601), UniProt A5EKD5, EC 1.17.99.9
  Fe(II)-heme o + 2 A + H2O => Fe(II)-heme a + 2 AH2 [RHEA:63388]
  Cofactors: heme b
  Location: Cell membrane; Multi-pass membrane protein
  Function: Catalyzes the conversion of heme O to heme A by two successive hydroxylations of the methyl group at C8. The first hydroxylation forms heme I, the second hydroxylation results in an unstable dihydroxymethyl group, which spontaneously dehydrates, resulting in the formyl group of heme A.
  Evidence for the pathway: by sequence model
